DACT2 (Homo sapiens): relations recorded in Comparative Toxicogenomics Database
This database curates links between chemicals and genes. Its gene-to-gene pairs are inferred by rule, often only because both genes are linked to the same chemical, so the cited papers may not show a direct effect.

DACT2 has its state changed by CXCL8 [PMID 25435355, 28238931]; HSPA1A [PMID 25435355, 31730894].
DACT2 is affected by 2,3,7,8-tetrachlorodibenzodioxine [PMID 22298810, 26377647]; 4,4'-sulfonyldiphenol [PMID 31601247]; 5-aza-2'-deoxycytidine [PMID 18538736]; Aflatoxin B2 alpha [PMID 30157460]; N(alpha)-methyl-L-tryptophan [PMID 31054353]; Resveratrol [PMID 23557933]; benzo[a]pyrene [PMID 25435355, 27901495]; benzo[e]pyrene [PMID 30157460]; butanal [PMID 26079696]; hydralazine [PMID 17183730]; methapyrilene [PMID 30157460]; silicon dioxide [PMID 25895662]; urethane [PMID 28818685]; valproic acid [PMID 17183730].